Biosynthesis of secondary metabolites (KEGG pathway; reactions matched in BKMS-react) (part 14 of 17)

-  (EC 4.4.1); cysteine-S-conjugate beta-lyase (EC 4.4.1.13) [Homo sapiens KYAT1, KYAT3; Mus musculus Kyat1, Kyat3; Saccharomyces cerevisiae S288C IRC7, STR3; Escherichia coli K-12 malY, metC; Arabidopsis thaliana At3g57050; Bacillus subtilis subsp. subtilis str. 168 patB, metC]: S-(Hydroxyphenylacetothiohydroximoyl)-L-cysteine + H2O <=> p-Hydroxyphenylacetothiohydroximate + Pyruvate + Ammonia
   note: natural substrates
   ids: KEGG R08660; MetaCyc RXN-19596
- (RS)-norcoclaurine 6-O-methyltransferase (EC 2.1.1.128): S-Adenosyl-L-methionine + (S)-Norlaudanosoline <=> S-Adenosyl-L-homocysteine + (S)-6-O-Methylnorlaudanosoline
   note: natural substrates
   ids: KEGG R05214; MetaCyc RXN-19907
-  (EC SPONTANEOUS): 4,21-Dehydrogeissoschizine <=> Cathenamine
   note: spontaneous(following EC3.2.1.105 or R03820+R05844+R05845+R05824   reaction)   Ref:1. J Biol Chem. 2000;275(5):3051-3056; natural substrates
   ids: KEGG R05846; MetaCyc RXN-19979
- 2-(omega-methylthio)alkylmalate dehydratase (EC 4.2.1.170) [Arabidopsis thaliana IIL1, SSU2, SSU3]: 2-(2'-Methylthio)ethylmalic acid <=> 3-(2'-Methylthio)ethylmalic acid
   note: two-step reaction (similar to R10170, R03968+R04001); natural substrates
   ids: KEGG R08620; MetaCyc RXN-2203
- N-hydroxythioamide S-beta-glucosyltransferase (EC 2.4.1.195) [Arabidopsis thaliana UGT74B1]: 4-Methylthiobutylthiohydroximate + UDP-glucose <=> 3-Methylthiopropyl-desulfoglucosinolate + UDP
   note: natural substrates
   ids: KEGG R08668; MetaCyc RXN-2208
-  (EC 1.14.13);  (EC 1.13.12): Caffeine + NADH + H+ + Oxygen <=> Theophylline + NAD+ + Formaldehyde + H2O
   note: caffeine demethylase; natural substrates
   ids: KEGG R07971; MetaCyc RXN-22517_WOP
- no enzyme assigned; L-demethylnoviosyl transferase (EC 2.4.1.302): Chlorobiocic acid + dTDP-5-dimethyl-L-lyxose <=> Novclobiocin 105 + dTDP
   note: glycosyl transferase, CloM; natural substrates
   ids: KEGG R06773; MetaCyc RXN-23164
- no enzyme assigned; demethyldecarbamoylnovobiocin O-methyltransferase (EC 2.1.1.285): Novclobiocin 105 + S-Adenosyl-L-methionine <=> Novclobiocin 104 + S-Adenosyl-L-homocysteine
   note: O-methyltransferase, CloP; natural substrates
   ids: KEGG R06774; MetaCyc RXN-23165
- isoflavone 7-O-glucosyltransferase (EC 2.4.1.170) [Homo sapiens UGT3A1, UGT3A2; Mus musculus Ugt3a1, Ugt3a2]: Medicarpin + UDP-glucose <=> (-)-Medicocarpin + UDP
   note: natural substrates
   ids: KEGG R07740; MetaCyc RXN-4201
- DELTA7-sterol 5(6)-desaturase (EC 1.14.19.20) [Homo sapiens SC5D; Mus musculus Sc5d; Saccharomyces cerevisiae S288C ERG3; Arabidopsis thaliana STE1, HDF7]: Delta7-Avenasterol + 2 Ferrocytochrome b5 + Oxygen + 2 H+ <=> 5-Dehydroavenasterol + 2 Ferricytochrome b5 + 2 H2O
   note: natural substrates, protein
   ids: KEGG R07486; MetaCyc RXN-4209
- 3-oxo-5alpha-steroid 4-dehydrogenase (NADP+) (EC 1.3.1.22) [Homo sapiens SRD5A1, SRD5A2, SRD5A3; Mus musculus Srd5a1, Srd5a2, Srd5a3; Arabidopsis thaliana DET2]: (22S)-22-Hydroxycampest-4-en-3-one + NADPH + H+ <=> 22alpha-Hydroxy-5alpha-campestan-3-one + NADP+
   note: natural substrates
   ids: KEGG R07447; MetaCyc RXN-4229
- no enzyme assigned: trans-Zeatin riboside triphosphate + H2O <=> trans-Zeatin riboside diphosphate + Orthophosphate
   note: natural substrates
   ids: KEGG R08063; MetaCyc RXN-4310
- no enzyme assigned: trans-Zeatin riboside diphosphate + H2O <=> trans-Zeatin riboside monophosphate + Orthophosphate
   note: natural substrates
   ids: KEGG R08064; MetaCyc RXN-4312
- no enzyme assigned: trans-Zeatin riboside + H2O <=> Zeatin + D-Ribose
   note: natural substrates
   ids: KEGG R08073; MetaCyc RXN-4318
- no enzyme assigned: cis-Zeatin riboside + H2O <=> cis-Zeatin + D-Ribose
   note: natural substrates
   ids: KEGG R08080; MetaCyc RXN-4541
- no enzyme assigned: cis-Zeatin riboside monophosphate + H2O <=> cis-Zeatin riboside + Orthophosphate
   note: natural substrates
   ids: KEGG R08079; MetaCyc RXN-4542
- no enzyme assigned: cis-Prenyl-tRNA <=> cis-Zeatin riboside monophosphate
   note: natural substrates, nucleotide
   ids: KEGG R08078; MetaCyc RXN-4545
-  (EC 2.4.1): Dihydrozeatin + UDP-glucose <=> Dihydrozeatin-O-glucoside + UDP
   note: natural substrates
   ids: KEGG R08076; MetaCyc RXN-4726
-  (EC 2.6.1); no enzyme assigned: N6-Acetyl-LL-2,6-diaminoheptanedioate + 2-Oxoglutarate <=> N-Acetyl-L-2-amino-6-oxopimelate + L-Glutamate
   note: natural substrates
   ids: KEGG R04467; MetaCyc RXN-4822
- no enzyme assigned;  (EC 1.14.11): Gibberellin A24 + 2-Oxoglutarate + Oxygen <=> Gibberellin A36 + Succinate + CO2
   note: GA 3-oxidase(2-oxoglutarate dependent dioxygenase),GA3ox; natural substrates
   ids: KEGG R06335; MetaCyc RXN-6523
-  (EC 2.4.1): Curcumin + UDP-glucose <=> Curcumin monoglucoside + UDP
   note: natural substrates
   ids: KEGG R08813; MetaCyc RXN-7062
-  (EC 2.4.1): Curcumin monoglucoside + UDP-glucose <=> Curcumin diglucoside + UDP
   note: natural substrates
   ids: KEGG R08814; MetaCyc RXN-7063
- no enzyme assigned; steroid DELTA-isomerase (EC 5.3.3.1) [Homo sapiens HSD3B1, HSD3B2; Mus musculus Hsd3b1, Hsd3b2, Hsd3b3, Hsd3b6]: Campesterol <=> Campest-4-en-3beta-ol
   note: enzyme not yet characterized; Putative reaction |CITS: [10398719]|.; natural substrates
   ids: KEGG R07427; MetaCyc RXN-709
- no enzyme assigned; 3alpha-hydroxysteroid 3-dehydrogenase (EC 1.1.1.357) [Homo sapiens AKR1C1, AKR1C2, AKR1C3, AKR1C4]: Campest-4-en-3beta-ol + NAD+ <=> Campest-4-en-3-one + NADH + H+
   note: enzyme not yet characterized; Putative reaction |CITS: [10398719]|.; natural substrates
   ids: KEGG R07428; MetaCyc RXN-710
- 3-oxo-5alpha-steroid 4-dehydrogenase (NADP+) (EC 1.3.1.22) [Homo sapiens SRD5A1, SRD5A2, SRD5A3; Mus musculus Srd5a1, Srd5a2, Srd5a3; Arabidopsis thaliana DET2]: campestenone + NADPH = 5alpha-campestan-3-one + NADP+
   note: natural substrates
   ids: KEGG R07429; MetaCyc RXN-711; SABIO-RK 15849; BRENDA BS388290
-  (EC 1.14.99); no enzyme assigned: Campestanol + Oxygen + Reduced acceptor <=> 6alpha-Hydroxycampestanol + H2O + Acceptor
   note: Physiologia Plantarum 126:539-548,2006; natural substrates, generic
   ids: KEGG R07467; MetaCyc RXN-713
- chlorophyll synthase (EC 2.5.1.62) [Arabidopsis thaliana CHLG]: Chlorophyllide b + Phytyl diphosphate <=> Chlorophyll b + Diphosphate
   note: natural substrates
   ids: KEGG R09067; MetaCyc RXN-7674
- chlorophyll(ide) b reductase (EC 1.1.1.294) [Arabidopsis thaliana NOL, NYC1]: 7(1)-Hydroxychlorophyll a + NAD+ <=> Chlorophyll b + NADH + H+
   note: natural substrates
   ids: KEGG R09069; MetaCyc RXN-7678_WOP
-  (EC 1.14.20); anthocyanidin synthase (EC 1.14.20.4) [Arabidopsis thaliana LDOX]: Delphinidin + Succinate + CO2 + 2 H2O <=> Leucodelphinidin + 2-Oxoglutarate + Oxygen + H+
   note: Leucoanthocyanidin dioxygenase   acidification; natural substrates
   ids: KEGG R05037; MetaCyc RXN-7785
- flavanone 3-dioxygenase (EC 1.14.11.9) [Arabidopsis thaliana F3H, FLS1]: Pentahydroxyflavanone + 2-Oxoglutarate + Oxygen <=> Dihydromyricetin + Succinate + CO2
   note: flavanone 3beta-hydroxylase; natural substrates
   ids: KEGG R05039; MetaCyc RXN-7922
-  (EC 2.3.1); anthocyanidin 3-O-glucoside 6''-O-acyltransferase (EC 2.3.1.215): Pelargonidin 3-O-glucoside + Caffeoyl-CoA <=> Pelargonidin 3-O-(6-caffeoyl-beta-D-glucoside) + CoA
   note: natural substrates
   ids: KEGG R07873; MetaCyc RXN-7997
-  (EC 1.2.1); coniferyl-aldehyde dehydrogenase (EC 1.2.1.68): Sinapoyl aldehyde + NADP+ + H2O <=> Sinapate + NADPH + H+
   note: see R07441 (NADH); natural substrates
   ids: KEGG R07442; MetaCyc RXN-8014
-  (EC 5.2.1): trans-beta-D-Glucosyl-2-hydroxycinnamate <=> cis-beta-D-Glucosyl-2-hydroxycinnamate
   note: natural substrates
   ids: KEGG R04686; MetaCyc RXN-8035
- beta-glucosidase (EC 3.2.1.21) [Homo sapiens GBA3; Escherichia coli K-12 bglX; Arabidopsis thaliana BGLU1, BGLU2, BGLU3, BGLU4, BGLU5, BGLU6, BGLU7, BGLU8, BGLU9, BGLU10, BGLU11, BGLU12]: cis-beta-D-Glucosyl-2-hydroxycinnamate + H2O <=> cis-2-Hydroxycinnamate + D-Glucose
   note: natural substrates
   ids: KEGG R04998; MetaCyc RXN-8036
- no enzyme assigned: cis-2-Hydroxycinnamate <=> Coumarin + H2O
   note: non enzymatic; natural substrates
   ids: KEGG R04999; MetaCyc RXN-8037
-  (EC 4.4.1); cysteine-S-conjugate beta-lyase (EC 4.4.1.13) [Homo sapiens KYAT1, KYAT3; Mus musculus Kyat1, Kyat3; Saccharomyces cerevisiae S288C IRC7, STR3; Escherichia coli K-12 malY, metC; Arabidopsis thaliana At3g57050; Bacillus subtilis subsp. subtilis str. 168 patB, metC]: S-(4-Methylthiobutylthiohydroximoyl)-L-cysteine + H2O <=> 4-Methylthiobutylthiohydroximate + Pyruvate + Ammonia
   note: natural substrates
   ids: KEGG R08667; MetaCyc RXN-8052
-  (EC 4.4.1); cysteine-S-conjugate beta-lyase (EC 4.4.1.13) [Homo sapiens KYAT1, KYAT3; Mus musculus Kyat1, Kyat3; Saccharomyces cerevisiae S288C IRC7, STR3; Escherichia coli K-12 malY, metC; Arabidopsis thaliana At3g57050; Bacillus subtilis subsp. subtilis str. 168 patB, metC]: S-(Phenylacetothiohydroximoyl)-L-cysteine + H2O <=> Phenylacetothiohydroximate + Pyruvate + Ammonia
   note: natural substrates
   ids: KEGG R08654; MetaCyc RXN-8054
-  (EC 5.2.1); no enzyme assigned: Neoxanthin <=> 9'-cis-Neoxanthin
   note: Judged by the quantitative composition of the equilibrium mixture the naturally occurring |FRAME: CPD-7424| is thermodynamically less stable than |FRAME: CPD1F-135|. It is postulated that a neoxanthin Δ9'-isomerase is present and involved in the biosynthesis of abscisic acid in higher plants |CITS: [10725601]|.; natural substrates
   ids: KEGG R06949; MetaCyc RXN-8074
-  (EC 2.4.1): Pelargonidin 3-O-(6-caffeoyl-beta-D-glucoside) + UDP-glucose <=> Pelargonidin 3-O-(6-caffeoyl-beta-D-glucoside) 5-O-beta-D-glucoside + UDP
   note: natural substrates
   ids: KEGG R07875; MetaCyc RXN-8140
- (S)-tetrahydroprotoberberine N-methyltransferase (EC 2.1.1.122): Stylopine + S-Adenosyl-L-methionine <=> (S)-cis-N-Methylstylopine + S-Adenosyl-L-homocysteine
   note: natural substrates
   ids: KEGG R04691; MetaCyc RXN-8179
-  (EC SPONTANEOUS): 6-Hydroxyprotopine <=> Dihydrosanguinarine + 2 H2O
   note: spontaneous; natural substrates
   ids: KEGG R04701; MetaCyc RXN-8181
- beta-carotene 4-ketolase (EC 1.14.99.63); zeaxanthin 4-ketolase (EC 1.14.99.64): 3'-Hydroxyechinenone + 2 Reduced acceptor + 2 Oxygen <=> Phoenicoxanthin + 2 Acceptor + 3 H2O
   note: beta-carotene ketolase(crtW); natural substrates, generic
   ids: KEGG R07566,R07567; MetaCyc RXN-8215
- no enzyme assigned;  (EC 2.1.1.M48): Norajmaline + S-Adenosyl-L-methionine <=> Ajmaline + S-Adenosyl-L-homocysteine
   note: enzyme not yet characterized; natural substrates
   ids: KEGG R05881; MetaCyc RXN-8221
-  (EC SPONTANEOUS): 16-Epivellosimine <=> Vellosimine
   note: spontaneous; natural substrates
   ids: KEGG R05826; MetaCyc RXN-8225
-  (EC SPONTANEOUS): 4,5-seco-Dopa <=> Betalamic acid + H2O
   note: spontaneous; natural substrates
   ids: KEGG R08837; MetaCyc RXN-8461
-  (EC 2.4.1): Betanidin + UDP-glucose <=> Betanin + UDP
   note: natural substrates
   ids: KEGG R08822; MetaCyc RXN-8479
-  (EC 2.4.1): Betanidin + UDP-glucose <=> Gomphrenin-I + UDP
   note: natural substrates
   ids: KEGG R08830; MetaCyc RXN-8480
-  (EC SPONTANEOUS): Dopamine + Betalamic acid <=> Miraxanthin-V + H2O
   note: spontaneous; natural substrates
   ids: KEGG R08835; MetaCyc RXN-8486
-  (EC SPONTANEOUS): L-Tyrosine + Betalamic acid <=> Portulacaxanthin II + H2O
   note: spontaneous; natural substrates
   ids: KEGG R08825; MetaCyc RXN-8487
-  (EC 1.10.3); tyrosinase (EC 1.14.18.1) [Homo sapiens TYR; Mus musculus Tyr]: 2 Dopaxanthin + Oxygen <=> 2 Dopaxanthin quinone + 2 H2O
   note: natural substrates
   ids: KEGG R08828; MetaCyc RXN-8489; SABIO-RK 8187
-  (EC SPONTANEOUS): Dopaxanthin quinone <=> Betanidin
   note: spontaneous; natural substrates
   ids: KEGG R08829; MetaCyc RXN-8490
- hydroperoxide dehydratase (EC 4.2.1.92) [Arabidopsis thaliana CYP74A]: 9(S)-HPOT <=> 9,10-EOT + H2O
   note: natural substrates
   ids: KEGG R07865; MetaCyc RXN-8500
-  (EC 4.2.3); levopimaradiene synthase (EC 4.2.3.32): Copalyl diphosphate <=> Palustradiene + Diphosphate
   note: natural substrates
   ids: KEGG R06304; MetaCyc RXN-8513
- tetrahydroberberine oxidase (EC 1.3.3.8): Isocorypalmine + 2 Oxygen <=> Columbamine + 2 Hydrogen peroxide
   note: natural substrates
   ids: KEGG R03722; MetaCyc RXN-8698
- no enzyme assigned: Cephamycin C + S-Adenosyl-L-homocysteine <=> 7a-Hydroxy-O-carbamoyl-deacetylcephalosporin C + S-Adenosyl-L-methionine
   note: natural substrates
   ids: KEGG R05303; MetaCyc RXN-8812
-  (EC 2.3.1): 3'-N-Debenzoyltaxol + Benzoyl-CoA <=> Paclitaxel + CoA
   note: This reaction is the terminal step in the taxol biosynthetic pathway |CITS: [12089320]|; natural substrates
   ids: KEGG R08171; MetaCyc RXN-8859
- no enzyme assigned: 10beta,14beta-Dihydroxytaxa-4(20),11-dien-5alpha-yl acetate <=> 10-Deacetyl-2-debenzoylbaccatin III
   note: unclear reaction   multi-step reaction; This reaction is hypothetical and several intermediate reactions have not been completely characterized |CITS: [12089320]| ; natural substrates, multi-step reaction
   ids: KEGG R06319; MetaCyc RXN-8863
- no enzyme assigned: Taxa-4(20),11(12)-dien-5alpha,13alpha-diol <=> 10-Deacetyl-2-debenzoylbaccatin III
   note: unclear reaction   multi-step reaction; This reaction is hypotetical and several intermediate steps are not completely characterized |CITS: [12089320]|.; natural substrates, multi-step reaction
   ids: KEGG R06318; MetaCyc RXN-8870
- no enzyme assigned: Clavulanate-9-aldehyde + NADPH + H+ <=> Clavulanic acid + NADP+
   note: car, clavulanate-9-aldehyde reductase   cad, clavulanic acid dehydrogenase; natural substrates
   ids: KEGG R05471; MetaCyc RXN-8893
- no enzyme assigned: 3''-Hydroxy-geranylhydroquinone <=> Deoxyshikonin
   note: The exact nature of this reaction has not been characterized.; natural substrates
   ids: KEGG R09043; MetaCyc RXN-8923
- no enzyme assigned: 7-Hydroxy-2',4',5'-trimethoxyisoflavone <=> 9-Demethylmunduserone
   note: unclear reaction; natural substrates
   ids: KEGG R07736; MetaCyc RXN-9057
- no enzyme assigned;  (EC 2.3.1): Ecgonine methyl ester + Benzoyl-CoA <=> Cocaine + CoA
   note: natural substrates
   ids: KEGG R08430; MetaCyc RXN-9201
-  (EC 2.1.1): Isoandrocymbine + S-Adenosyl-L-methionine <=> O-Methylandrocymbine + S-Adenosyl-L-homocysteine
   note: natural substrates
   ids: KEGG R08449; MetaCyc RXN-9207
-  (EC 2.3.1): Deacetylcolchicine + Acetyl-CoA <=> Colchicine + CoA
   note: natural substrates
   ids: KEGG R08453; MetaCyc RXN-9210
- no enzyme assigned: Benzoate + Acetate + NADH + H+ <=> trans-Cinnamate + 2 H2O + NAD+
   note: beta-oxidation, three-step reaction (addition of water, oxidation, cleavage); natural substrates
   ids: KEGG R01426; MetaCyc RXN-9336
- no enzyme assigned: Benzoate + Pyruvate <=> Pyruvophenone + CO2
   note: benzoate may be thioesterified (benzoyl-CoA [CPD:C00512]); natural substrates
   ids: KEGG R09088; MetaCyc RXN-9337
-  (EC 2.1.1.M76);  (EC 2.1.1): (-)-Norephedrine + S-Adenosyl-L-methionine <=> Ephedrine + S-Adenosyl-L-homocysteine
   note: natural substrates
   ids: KEGG R08467; MetaCyc RXN-9341
-  (EC 6.2.1): (3R)-3-isopropenyl-6-oxoheptanoate + coenzyme A + ATP = (3R)-3-isopropenyl-6-oxoheptanoyl-CoA + ADP + phosphate
   note: 3-isopropenyl-6-oxoheptanoyl-CoA synthetase   see R06515; natural substrates
   ids: KEGG R06396; MetaCyc RXN-9406
- no enzyme assigned; monocyclic monoterpene ketone monooxygenase (EC 1.14.13.105): (1S,4R)-1-Hydroxy-2-oxolimonene + NADPH + Oxygen + H+ <=> (4R)-7-Hydroxy-4-isopropenyl-7-methyl-2-oxo-oxepanone + NADP+ + H2O
   note: subsequently R09392; natural substrates
   ids: KEGG R06400; MetaCyc RXN-9415
-  (EC SPONTANEOUS); monocyclic monoterpene ketone monooxygenase (EC 1.14.13.105): (4R)-7-Hydroxy-4-isopropenyl-7-methyl-2-oxo-oxepanone <=> (3R)-3-Isopropenyl-6-oxoheptanoate
   note: spontaneous (following R06400); natural substrates
   ids: KEGG R09392; MetaCyc RXN-9417
- no enzyme assigned;  (EC 1): ATP + NAD+ <=> 3'-Keto-3'-deoxy-ATP + NADH + H+
   note: Pur10, putative oxidoreductase   Ref.1. The Journal of Biological chemistry; vol.271, No.3, Jan 19,   pp.1579-1590, 1996; natural substrates
   ids: KEGG R05668; MetaCyc RXN-9444
- no enzyme assigned: N-Acetylpuromycin + H2O <=> Puromycin + Acetate
   note: NapH, N-acetylpuromycin N-acetylhydrolase   Ref.1. The Journal of Biological chemistry; vol.271, No.3, Jan 19,   pp.1579-1590, 1996; natural substrates
   ids: KEGG R05677; MetaCyc RXN-9453
-  (EC 6.2.1); anthranilate-CoA ligase (EC 6.2.1.32): ATP + N-Methylanthranilate + CoA <=> AMP + Diphosphate + N-Methylanthraniloyl-CoA
   note: natural substrates
   ids: KEGG R07416; MetaCyc RXN-9504
-  (EC 1.1.1);  (EC 1.1.1.M53): UDP-glucose + NAD+ <=> UDP-3-ketoglucose + NADH + H+
   note: natural substrates
   ids: KEGG R06594; MetaCyc RXN-9578
- no enzyme assigned;  (EC 5.3.1): Kanosamine 6-phosphate <=> Aminofructose 6-phosphate
   note: phosphoglucose isomerase; natural substrates
   ids: KEGG R06589; MetaCyc RXN-9582
-  (EC 2.5.1); no enzyme assigned: Iminoerythrose 4-phosphate + Phosphoenolpyruvate + H2O <=> AminoDAHP + Orthophosphate
   note: aminoDAHP synthase, RifH; natural substrates
   ids: KEGG R06591; MetaCyc RXN-9584
- no enzyme assigned;  (EC 4.2.1.M26): AminoDAHP <=> AminoDHQ + Orthophosphate
   note: aminoDHQ synthase, RifG Asm47; natural substrates
   ids: KEGG R06592; MetaCyc RXN-9585
-  (EC 4.2.1.M25); no enzyme assigned: AminoDHQ <=> 5-Amino-5-deoxy-3-dehydroshikimate + H2O
   note: aminoDHQ dehydratase, RifJ Asm23; natural substrates
   ids: KEGG R06593; MetaCyc RXN-9586
- no enzyme assigned;  (EC 2.3.1): Acetyl-CoA + 27-O-Demethyl-25-O-desacetylrifamycin SV <=> CoA + 27-O-Demethylrifamycin SV
   note: natural substrates
   ids: KEGG R06997; MetaCyc RXN-9610
- leucoanthocyanidin reductase (EC 1.17.1.3): Leucodelphinidin + NADPH + H+ <=> (+)-Gallocatechin + NADP+ + H2O
   note: leucoanthocyanidin reductase   possibly intermediate (quinone methide); natural substrates
   ids: KEGG R06533; MetaCyc RXN-9720
-  (EC SPONTANEOUS);  (EC 5.5.1): (S)-Chiral alcohol <=> (S)-Hemiketal
   note: Though this reaction can occur spontaneously, initial studies suggested that ActVI-ORF3 facilitates efficient ring closure |CITS: [7929165]||CITS: [10091691]||CITS: [10805574]|.   However, a more recent study introduced the possibility that this reaction could occur within the enzyme cavity of ActVI-ORF1, where His129 would activate the hydroxyl group to attack the C-15 keto-group, thus initiating cyclization and re-generating the active amino acid residues Glu141 and His129 (See |FRAME: SCO5072-MONOMER|) |CITS: [15498668]||CITS: [Taguchi2007]|.   ; natural substrates
   ids: KEGG R09307; MetaCyc RXN1A0-6312
-  (EC 4.2.1);  (EC SPONTANEOUS): (S)-Hemiketal <=> (S)-DNPA + H2O
   note: This reaction can occur spontaneously.  It has been suggested that ActVI-ORF3 or ActVI-ORFA catalyze this reaction, but this has yet to be proven experimentally |CITS: [7929165]||CITS: [10091691]||CITS: [10805574]|.; natural substrates
   ids: KEGG R09308; MetaCyc RXN1A0-6314
- no enzyme assigned;  (EC 1.14.11); gibberellin-44 dioxygenase (EC 1.14.11.12): Gibberellin A12 + 2-Oxoglutarate + Oxygen <=> Gibberellin A15 open lactone + Succinate + CO2
   note: GA 20-oxidase (2-oxoglutarate dependent dioxygenase),GA20ox; natural substrates
   ids: KEGG R06322; MetaCyc RXN1F-162; SABIO-RK 5904
- no enzyme assigned; gibberellin-44 dioxygenase (EC 1.14.11.12);  (EC 1.14.20): Gibberellin A15 open lactone + 2-Oxoglutarate + Oxygen <=> Gibberellin A24 + Succinate + CO2 + H2O
   note: GA 20-oxidase(2-oxoglutarate dependent dioxygenase),GA20ox; natural substrates
   ids: KEGG R06323; MetaCyc RXN1F-163; SABIO-RK 5905
- no enzyme assigned;  (EC 1.14.11); gibberellin-44 dioxygenase (EC 1.14.11.12): Gibberellin A53 + 2-Oxoglutarate + Oxygen <=> Gibberellin A44 diacid + Succinate + CO2
   note: GA 20-oxidase (2-oxoglutarate dependent dioxygenase)   Ref.: 1. Plant Cell Physiol. 41(3): 251-257 (2000); natural substrates
   ids: KEGG R05097; MetaCyc RXN1F-167; SABIO-RK 4719
- no enzyme assigned; gibberellin-44 dioxygenase (EC 1.14.11.12): Gibberellin A44 diacid + 2-Oxoglutarate + Oxygen <=> Gibberellin A19 + Succinate + CO2 + H2O
   note: natural substrates
   ids: KEGG R03806; MetaCyc RXN1F-168; SABIO-RK 3563
-  (EC 1.14.11); gibberellin-44 dioxygenase (EC 1.14.11.12): Gibberellin A19 + 2 2-Oxoglutarate + 2 Oxygen <=> Gibberellin A20 + 3 CO2 + 2 Succinate + H2O
   note: The reaction is unbalanced by 2 electrons. Currently, there is no explanation in the literature for that. Until such time as the reaction mechanism has been refined this reaction remains charge unbalanced but will be corrected as soon as new information is published.; natural substrates
   ids: KEGG R03807; MetaCyc RXN1F-169
- no enzyme assigned: p-Coumaroyl-CoA + CoA + NAD+ + H2O <=> 4-Hydroxybenzoyl-CoA + Acetyl-CoA + NADH + H+
   note: enzyme not yet characterized   multi-step reaction   possibly beta-oxidation (see R02685+R01778+R00391); natural substrates, multi-step reaction
   ids: KEGG R08767; MetaCyc RXN3O-1120
- no enzyme assigned; cholestenol DELTA-isomerase (EC 5.3.3.5) [Homo sapiens EBP; Mus musculus Ebp; Arabidopsis thaliana At1g20050]: Fecosterol <=> Episterol
   note: natural substrates
   ids: KEGG R07497; MetaCyc RXN3O-203
- glucokinase (EC 2.7.1.2) [Saccharomyces cerevisiae S288C EMI2, GLK1; Escherichia coli K-12 glk; Bacillus subtilis subsp. subtilis str. 168 glcK]; hexokinase (EC 2.7.1.1) [Homo sapiens HKDC1, HK1, HK2, HK3, GCK; Mus musculus Hkdc1, Hk1, Hk2, Hk3, Gck; Saccharomyces cerevisiae S288C HXK1, HXK2; Arabidopsis thaliana HXK1, HXK2, HXK3, At3g20040, At1g47840, At4g37840]: ATP + alpha-D-Glucose <=> ADP + alpha-D-Glucose 6-phosphate
   note: natural substrates
   ids: KEGG R01786; SABIO-RK 10
- (R,S)-reticuline 7-O-methyltransferase (EC 2.1.1.291); no enzyme assigned: (S)-Reticuline + S-Adenosyl-L-methionine <=> Laudanine + S-Adenosyl-L-homocysteine
   note: natural substrates
   ids: KEGG R08787,R08788; SABIO-RK 12709,12710
- (methylsulfanyl)alkanaldoxime N-monooxygenase (EC 1.14.14.43) [Arabidopsis thaliana CYP83A1]; aromatic aldoxime N-monooxygenase (EC 1.14.14.45) [Arabidopsis thaliana CYP83B1]: Indole-3-acetaldehyde oxime + L-Cysteine + NADPH + Oxygen + H+ <=> S-(Indolylmethylthiohydroximoyl)-L-cysteine + NADP+ + 2 H2O
   note: two-step reaction (see R08607+R08608); natural substrates
   ids: KEGG R08168; SABIO-RK 14613
- carotenoid 1,2-hydratase (EC 4.2.1.131): Spheroidene + H2O <=> Hydroxyspheroidene
   note: hydroxyneurosporene dehydrogenase(crtC); natural substrates
   ids: KEGG R07536; SABIO-RK 15629
- glucuronosyltransferase (EC 2.4.1.17) [Homo sapiens UGT1A10, UGT1A1, UGT1A3, UGT1A4, UGT1A5, UGT1A6, UGT1A7, UGT1A8, UGT1A9, UGT2A1, UGT2A2, UGT2A3; Mus musculus Ugt1a1, Ugt1a2, Ugt1a6, Ugt1a7, Ugt1a9, Ugt2a1, Ugt2a2, Ugt2a3, Ugt2b17; Arabidopsis thaliana IPUT1]: 2 UDP-glucuronate + Bilirubin <=> 2 UDP + Bilirubin beta-diglucuronide
   note: natural substrates
   ids: KEGG R02389; SABIO-RK 2332
- L-2-aminoadipate reductase (EC 1.2.1.95) [Saccharomyces cerevisiae S288C LYS2]: L-2-Aminoadipate + ATP <=> L-2-Aminoadipate adenylate + Diphosphate
   note: The first step of three-step reaction (R03098+R04863+R04390)   For reverse direction, one-step reaction (see R03103); natural substrates
   ids: KEGG R03098; SABIO-RK 2938
- coniferin beta-glucosidase (EC 3.2.1.126); beta-glucosidase (EC 3.2.1.21) [Homo sapiens GBA3; Escherichia coli K-12 bglX; Arabidopsis thaliana BGLU1, BGLU2, BGLU3, BGLU4, BGLU5, BGLU6, BGLU7, BGLU8, BGLU9, BGLU10, BGLU11, BGLU12]: 4-Hydroxycinnamyl alcohol 4-D-glucoside + H2O <=> 4-Coumaryl alcohol + D-Glucose
   note: natural substrates
   ids: KEGG R04006; SABIO-RK 3741
- no enzyme assigned; gibberellin-44 dioxygenase (EC 1.14.11.12): Gibberellin A24 <=> Gibberellin A9 + CO2
   note: GA 20-oxidase(2-oxoglutarate dependent dioxygenase),GA20ox   unclear reaction; natural substrates
   ids: KEGG R06326; SABIO-RK 5908
- caffeate O-methyltransferase (EC 2.1.1.68) [Arabidopsis thaliana OMT1]: 5-Hydroxyconiferyl alcohol + S-Adenosyl-L-methionine <=> Sinapyl alcohol + S-Adenosyl-L-homocysteine
   note: caffeic acid O-methyltransferase; natural substrates
   ids: KEGG R06577; SABIO-RK 6152
- ketol-acid reductoisomerase (NADP+) (EC 1.1.1.86) [Saccharomyces cerevisiae S288C ILV5; Escherichia coli K-12 ilvC; Arabidopsis thaliana At3g58610; Bacillus subtilis subsp. subtilis str. 168 ilvC]: (R)-2,3-Dihydroxy-3-methylbutanoate + NADP+ <=> 3-Hydroxy-3-methyl-2-oxobutanoic acid + NADPH + H+
   note: natural substrates
   ids: KEGG R04440; SABIO-RK 8850
- glycerol-3-phosphate dehydrogenase (EC 1.1.5.3) [Homo sapiens GPD2; Mus musculus Gpd2; Saccharomyces cerevisiae S288C GUT2; Escherichia coli K-12 glpA, glpB, glpD; Arabidopsis thaliana SDP6; Bacillus subtilis subsp. subtilis str. 168 glpD]: sn-Glycerol 3-phosphate + FAD <=> Glycerone phosphate + FADH2
   note: natural substrates
   ids: KEGG R00848
- tRNA dimethylallyltransferase (EC 2.5.1.75) [Homo sapiens TRIT1; Mus musculus Trit1; Saccharomyces cerevisiae S288C MOD5; Escherichia coli K-12 miaA; Arabidopsis thaliana IPT2, IPT9; Bacillus subtilis subsp. subtilis str. 168 miaA]: Dimethylallyl diphosphate + tRNA adenine <=> Diphosphate + tRNA containing 6-isopentenyladenosine
   note: natural substrates, generic, nucleotide
   ids: KEGG R01122
- alpha-amylase (EC 3.2.1.1) [Homo sapiens AMY1A, AMY1B, AMY1C, AMY2B, AMY2A; Mus musculus Amy2a5, Amy1; Escherichia coli K-12 malS, amyA; Arabidopsis thaliana AMY1, AMY2, AMY3; Bacillus subtilis subsp. subtilis str. 168 amyE]; glucan 1,4-alpha-maltohydrolase (EC 3.2.1.133); beta-amylase (EC 3.2.1.2) [Arabidopsis thaliana BAM1, BAM2, BAM3, BAM5, BAM6, BAM7, BAM8]: Starch <=> Dextrin + Maltose
   note: ec 3.2.1.1 and 3.2.1.133 form alpha-maltose [CPD:C00897]   ec 3.2.1.2 forms beta-maltose [CPD:C01971]; natural substrates
   ids: KEGG R02112
- polyphosphate-glucose phosphotransferase (EC 2.7.1.63): Polyphosphate + beta-D-Glucose <=> Polyphosphate + beta-D-Glucose 6-phosphate
   note: natural substrates
   ids: KEGG R02187
- polyphosphate-glucose phosphotransferase (EC 2.7.1.63): Polyphosphate + alpha-D-Glucose <=> Polyphosphate + alpha-D-Glucose 6-phosphate
   note: natural substrates
   ids: KEGG R02189
-  (EC 1.14.13); tyrosinase (EC 1.14.18.1) [Homo sapiens TYR; Mus musculus Tyr]: Tyramine + Oxygen + NADH + H+ <=> Dopamine + NAD+ + H2O
   note: tyramine monooxygenase   Ref:1. Meth Enzymol 1987; 142: 165-169; natural substrates
   ids: KEGG R02383
- quinate/shikimate dehydrogenase (quinone) (EC 1.1.5.8): Shikimate + PQQ <=> 3-Dehydroshikimate + PQQH2
   note: natural substrates
   ids: KEGG R02415
- catalase-peroxidase (EC 1.11.1.21) [Escherichia coli K-12 katG]; peroxidase (EC 1.11.1.7) [Homo sapiens EPX, LPO; Mus musculus Epx, Lpo; Arabidopsis thaliana PER10, PER11, PER12, PER13, PER14, PER15, PER16, PER17, PER18, PER19, PER1, PER20]: Coniferyl alcohol <=> Guaiacyl lignin
   note: oxidative polymerization (see R03919 R04007 R07443); natural substrates, generic
   ids: KEGG R02596
- alpha,alpha-trehalose-phosphate synthase (UDP-forming) (EC 2.4.1.15) [Saccharomyces cerevisiae S288C TPS1; Escherichia coli K-12 otsA; Arabidopsis thaliana TPS10, TPS11, TPS1, TPS2, TPS3, TPS4, TPS5, TPS6, TPS7, TPS8, TPS9]: UDP-glucose + alpha-D-Glucose 6-phosphate <=> UDP + alpha,alpha'-Trehalose 6-phosphate
   note: natural substrates
   ids: KEGG R02737
- no enzyme assigned: Nicotine + CO2 + H+ <=> 1-Methylpyrrolinium + Nicotinate
   note: nicotine synthase   multi-step reaction   incomplete reaction (requiring NADPH [CPD:C00005] and oxygen [CPD:C00007]); natural substrates, multi-step reaction
   ids: KEGG R02861
- dihydrolipoyllysine-residue (2-methylpropanoyl)transferase (EC 2.3.1.168) [Homo sapiens DBT; Mus musculus Dbt; Arabidopsis thaliana BCE2; Bacillus subtilis subsp. subtilis str. 168 bfmBB]: (S)-2-Methylbutanoyl-CoA + Enzyme N6-(dihydrolipoyl)lysine <=> CoA + [Dihydrolipoyllysine-residue (2-methylpropanoyl)transferase] S-(2-methylbutanoyl)dihydrolipoyllysine
   note: 3-methyl-2-oxobutanoate dehydrogenase complexes:3-methyl-2-oxobutanoate dehydrogenase   a part of multi-step reaction (see R04225+R03174+R07618, possibly identical to R03171)   following after R04225; natural substrates, protein
   ids: KEGG R03174
-  (EC SPONTANEOUS): 7-Dehydrocholesterol + hn <=> Vitamin D3
   note: Ultraviolet light (UV)   non-enzymatic; natural substrates
   ids: KEGG R03311
- glucose-6-phosphate isomerase (EC 5.3.1.9) [Homo sapiens GPI; Mus musculus Gpi; Saccharomyces cerevisiae S288C PGI1; Escherichia coli K-12 pgi; Arabidopsis thaliana PGI1, PGIC; Bacillus subtilis subsp. subtilis str. 168 pgi]: beta-D-Glucose 6-phosphate <=> beta-D-Fructose 6-phosphate
   note: natural substrates
   ids: KEGG R03321
-  (EC SPONTANEOUS): Ergosterol + hn <=> Vitamin D2
   note: Ultraviolet light (UV)   non-enzymatic; natural substrates
   ids: KEGG R03677
- no enzyme assigned: Hemoglobin + Oxygen <=> Oxyhemoglobin
   note: natural substrates
   ids: KEGG R03682
- no enzyme assigned: Hemoglobin <=> Globin + Heme
   note: natural substrates
   ids: KEGG R03684
- catalase-peroxidase (EC 1.11.1.21) [Escherichia coli K-12 katG]; peroxidase (EC 1.11.1.7) [Homo sapiens EPX, LPO; Mus musculus Epx, Lpo; Arabidopsis thaliana PER10, PER11, PER12, PER13, PER14, PER15, PER16, PER17, PER18, PER19, PER1, PER20]: Sinapyl alcohol <=> Syringyl lignin
   note: oxidative polymerization (see R02596, R04007, R07443); natural substrates
   ids: KEGG R03919
- coniferyl-alcohol glucosyltransferase (EC 2.4.1.111) [Arabidopsis thaliana UGT72E2, UGT72E3]: UDP-glucose + 4-Coumaryl alcohol <=> UDP + 4-Hydroxycinnamyl alcohol 4-D-glucoside
   note: natural substrates
   ids: KEGG R04005
- catalase-peroxidase (EC 1.11.1.21) [Escherichia coli K-12 katG]; peroxidase (EC 1.11.1.7) [Homo sapiens EPX, LPO; Mus musculus Epx, Lpo; Arabidopsis thaliana PER10, PER11, PER12, PER13, PER14, PER15, PER16, PER17, PER18, PER19, PER1, PER20]: 4-Coumaryl alcohol <=> p-Hydroxyphenyl lignin
   note: oxidative polymerization (see R02596, R03919, R07443); natural substrates
   ids: KEGG R04007
- primary-amine oxidase (EC 1.4.3.21) [Homo sapiens AOC2, AOC3, MAOA, MAOB; Mus musculus Aoc2, Aoc3, Maoa, Maob; Escherichia coli K-12 tynA; Arabidopsis thaliana At1g31672, AO1, CuAOalpha2, CuAOalpha3, CuAOgamma1, CuAOgamma2, CuAOzeta]: N-Methylputrescine + Oxygen + H+ <=> 1-Methylpyrrolinium + Hydrogen peroxide + Ammonia
   note: two-step reaction (see R05334 + R05335)   see 1.4.3.10; natural substrates
   ids: KEGG R04027
- 3-methyl-2-oxobutanoate dehydrogenase (2-methylpropanoyl-transferring) (EC 1.2.4.4) [Homo sapiens BCKDHA, BCKDHB; Mus musculus Bckdha, Bckdhb; Arabidopsis thaliana At1g21400, At5g09300, BCDH BETA1, DIN4; Bacillus subtilis subsp. subtilis str. 168 bfmBAA, bfmBAB]: (S)-3-Methyl-2-oxopentanoic acid + Enzyme N6-(lipoyl)lysine <=> [Dihydrolipoyllysine-residue (2-methylpropanoyl)transferase] S-(2-methylbutanoyl)dihydrolipoyllysine + CO2
   note: 3-methyl-2-oxobutanoate dehydrogenase complexes:3-methyl-2-oxobutanoate dehydrogenase   a part of multi-step reaction (see R04225+R03174+R07618, possibly identical to R03171)   subsequently R03174   TPP-dependent enzyme (see R07603+R07604); natural substrates, protein
   ids: KEGG R04225
- anthocyanidin synthase (EC 1.14.20.4) [Arabidopsis thaliana LDOX]: cis-3,4-Leucopelargonidin + 2-Oxoglutarate + Oxygen <=> Pelargonidin + Succinate + CO2 + 2 H2O
   note: Leucoanthocyanidin dioxygenase   acidification; natural substrates
   ids: KEGG R04276
- L-2-aminoadipate reductase (EC 1.2.1.95) [Saccharomyces cerevisiae S288C LYS2]: alpha-Aminoadipoyl-S-acyl enzyme + NADPH + H+ <=> L-2-Aminoadipate 6-semialdehyde + Holo-Lys2 + NADP+
   note: The last step of three step reaction (R03098 + R04863 + R04390)   For reverse direction, one-step reaction (see R03103); natural substrates, generic, protein
   ids: KEGG R04390
- 9,9'-dicis-zeta-carotene desaturase (EC 1.3.5.6) [Arabidopsis thaliana ZDS1]; all-trans-zeta-carotene desaturase (EC 1.3.99.26); phytoene desaturase (3,4-didehydrolycopene-forming) (EC 1.3.99.30); phytoene desaturase (lycopene-forming) (EC 1.3.99.31): all-trans-Neurosporene + Reduced acceptor + Oxygen <=> Lycopene + Acceptor + 2 H2O
   note: zeta-carotene desaturas(CrtI,Al-1,CrtQ/Zds); natural substrates, generic
   ids: KEGG R04800
- L-2-aminoadipate reductase (EC 1.2.1.95) [Saccharomyces cerevisiae S288C LYS2]: L-2-Aminoadipate adenylate + Holo-Lys2 <=> alpha-Aminoadipoyl-S-acyl enzyme + AMP
   note: The second step of three-step reaction (R03098 + R04863 + R04390)   For reverse direction, one-step reaction (see R03103); natural substrates, generic, protein
   ids: KEGG R04863
- flavanoid 3',5'-hydroxylase (EC 1.14.14.81): Eriodictyol + [Reduced NADPH---hemoprotein reductase] + Oxygen <=> Pentahydroxyflavanone + [Oxidized NADPH---hemoprotein reductase] + H2O
   note: flavonoid 3',5'-hydroxylase   flavonoid 3',5'-monooxygenase   second step of two-step reaction (see R02443, R02442+R04902); natural substrates, generic, protein
   ids: KEGG R04902
- no enzyme assigned: Uroporphyrinogen I + Reduced acceptor <=> Uroporphyrin I + Acceptor + 6 H+
   note: natural substrates, generic
   ids: KEGG R04971
- no enzyme assigned: Coproporphyrinogen I + Acceptor <=> Coproporphyrin I + Reduced acceptor + 6 H+
   note: natural substrates, generic
   ids: KEGG R04973
-  (EC 1); beta-glucuronidase (EC 3.2.1.31) [Homo sapiens GUSB, KL; Mus musculus Gusb, Kl; Escherichia coli K-12 uidA]: Bilirubin beta-diglucuronide + 2 H2O + 3 Reduced acceptor <=> D-Urobilinogen + 2 D-Glucuronate + 3 Acceptor
   note: multi-step reaction; natural substrates, multi-step reaction, generic
   ids: KEGG R04979
- ketol-acid reductoisomerase (NADP+) (EC 1.1.1.86) [Saccharomyces cerevisiae S288C ILV5; Escherichia coli K-12 ilvC; Arabidopsis thaliana At3g58610; Bacillus subtilis subsp. subtilis str. 168 ilvC]: (R)-2,3-Dihydroxy-3-methylpentanoate + NADP+ <=> (R)-3-Hydroxy-3-methyl-2-oxopentanoate + NADPH + H+
   note: natural substrates
   ids: KEGG R05068
- no enzyme assigned: Iridotrial <=> 7-Deoxyloganetin
   note: multi-step reaction   incomplete reaction; natural substrates, multi-step reaction
   ids: KEGG R05090
- no enzyme assigned: Anabasine + CO2 <=> Piperideine + Nicotinate
   note: enzyme not yet characterized; natural substrates
   ids: KEGG R05128
- no enzyme assigned: Piperideine + Acetoacetyl-CoA + H2O <=> Pelletierine + CoA + CO2
   note: enzyme not yet characterized; natural substrates
   ids: KEGG R05129
- no enzyme assigned: Piperideine + Pelletierine <=> L-(+)-Anaferine
   note: enzyme not yet characterized; natural substrates
   ids: KEGG R05130
- no enzyme assigned: Pelletierine <=> N-Methylpelletierine
   note: incomplete reaction   enzyme not yet characterized; natural substrates
   ids: KEGG R05131
- (RS)-1-benzyl-1,2,3,4-tetrahydroisoquinoline N-methyltransferase (EC 2.1.1.115): S-Adenosyl-L-methionine + (S)-Norreticuline <=> S-Adenosyl-L-homocysteine + (S)-Reticuline
   note: natural substrates
   ids: KEGG R05211
- no enzyme assigned: O-Carbamoyl-deacetylcephalosporin C + 2-Oxoglutarate + Oxygen <=> 7a-Hydroxy-O-carbamoyl-deacetylcephalosporin C + Succinate + CO2
   note: natural substrates
   ids: KEGG R05302
- no enzyme assigned: Clavaminic acid <=> Clavulanate-9-aldehyde
   note: enzyme not yet characterized   deamination, double epimerisation; natural substrates
   ids: KEGG R05470
- no enzyme assigned: Streptomycin 6-phosphate + NADH + H+ <=> Dihydrostreptomycin 6-phosphate + NAD+
   note: natural substrates
   ids: KEGG R05515
- no enzyme assigned: Erythromycin + Oxygen <=> Erythromycin E + H2O
   note: natural substrates
   ids: KEGG R05519
- glutamate-tRNA ligase (EC 6.1.1.17) [Homo sapiens EARS2, EPRS1; Mus musculus Ears2, Eprs1; Saccharomyces cerevisiae S288C GUS1, MSE1; Escherichia coli K-12 gltX; Arabidopsis thaliana At5g26710, OVA3; Bacillus subtilis subsp. subtilis str. 168 gltX]; glutamate-tRNAGln ligase (EC 6.1.1.24) [Homo sapiens EARS2; Mus musculus Ears2]: tRNA(Glu) + L-Glutamate + ATP <=> L-Glutamyl-tRNA(Glu) + Diphosphate + AMP
   note: natural substrates, nucleotide
   ids: KEGG R05578
-  (EC 3): 3'-Keto-3'-deoxy-ATP <=> 3'-Keto-3'-deoxy-AMP + Diphosphate
   note: Pur7   Ref. 1. The Journal of Biological chemistry; vol.271, No.3, Jan 19,   pp.1579-1590, 1996; natural substrates
   ids: KEGG R05669
-  (EC 2): 3'-Keto-3'-deoxy-AMP <=> 3'-Amino-3'-deoxy-AMP
   note: Pur4, the presumptive aminotransferase, pyridoxal phosphate/ L-   glutamate-dependent enzyme   Ref.1. The Journal of Biological chemistry; vol.271, No.3, Jan 19,   pp.1579-1590, 1996; natural substrates
   ids: KEGG R05670